Organism: Homo sapiens
Location: Isoform 12:Secreted (Probable)
General function: Involved in sugar binding
Specific function: On DCs it is a high affinity receptor for ICAM2 and ICAM3 by binding to mannose-like carbohydrates. May act as a DC rolling receptor that mediates transendothelial migration of DC presursors from blood to tissues by binding endothelial ICAM2. Seems to regulate DC-induced T-cell proliferation by binding to ICAM3 on T-cells in the immunological synapse formed between DC and T-cells
Domains: Lectin_C (PF00059)

## Associated metabolites
Calcium; D-Mannose

## Gene Ontology
Function: carbohydrate binding; sugar binding; binding

## References
PMID 14702039, PMID 15489334, PMID 15057824, PMID 1518869, PMID 10975799, PMID 11257134, PMID 11337487, PMID 10721995, PMID 11017109, PMID 11384997, PMID 12433371, PMID 11799126, PMID 11859097, PMID 11825572, PMID 12502850, PMID 12692233, PMID 12574325, PMID 12949494, PMID 12960229, PMID 15371595, PMID 11739956, PMID 16379498

Protein: CD209 antigen (gene CD209, UniProt Q9NNX6, HMDBP02780, locus 19p13); also called C-type lectin domain family 4 member L, CD209 antigen, DC-SIGN, DC-SIGN1, Dendritic cell-specific ICAM-3-grabbing non-integrin 1